# Anemia, Hemolytic, Acquired
Organism: Homo sapiens
Source: DisGeNet, disease

Members (12):
EIF2AK1, EPO, G6PD, GCLC, GPI, GSR, HMOX1, IFNA2, ITPA, SLC4A1, SPTB, TPI1